Organism: Homo sapiens

Complexes listed under this subunit:
[this subunit], RNF126 [PDB; PDB:2n9p]
[this subunit] x2 [PDB; PDB:4dwf, PDB:4eew]

Subunit: BAG6